ACTR3B: innate immunity interactions
Curated in InnateDB. Organism: Homo sapiens.

- ACTR3B interacts with TLR9 (physical association). unspecified method, PMID 17353931